Pathway: IMP biosynthesis via de novo pathway
Organism: Enterococcus faecalis (strain ATCC 700802 / V583)

Class: Purine metabolism

Sub-pathway: 5-amino-1-(5-phospho-D-ribosyl)imidazole from N(2)-formyl-N(1)-(5-phospho-D-ribosyl)glycinamide
Step 1 of 2: Phosphoribosylformylglycinamidine synthase subunit PurL, gene purL (EF_1782), UniProt Q833Y9, EC 6.3.5.3
  N(2)-formyl-N(1)-(5-phospho-beta-D-ribosyl)glycinamide + L-glutamine + ATP + H2O = 2-formamido-N(1)-(5-O-phospho-beta-D-ribosyl)acetamidine + L-glutamate + ADP + phosphate + H(+) [RHEA:17129]
  Location: Cytoplasm
  Function: Part of the phosphoribosylformylglycinamidine synthase complex involved in the purines biosynthetic pathway. Catalyzes the ATP-dependent conversion of formylglycinamide ribonucleotide (FGAR) and glutamine to yield formylglycinamidine ribonucleotide (FGAM) and glutamate. The FGAM synthase complex is composed of three subunits. PurQ produces an ammonia molecule by converting glutamine to glutamate. PurL transfers the ammonia molecule to FGAR to form FGAM in an ATP-dependent manner. PurS interacts with PurQ and PurL and is thought to assist in the transfer of the ammonia molecule from PurQ to PurL.
  Evidence for the pathway: by sequence model
Step 1 of 2: Phosphoribosylformylglycinamidine synthase subunit PurQ, gene purQ (EF_1783), UniProt Q833Y8, EC 6.3.5.3, 3.5.1.2
  N(2)-formyl-N(1)-(5-phospho-beta-D-ribosyl)glycinamide + L-glutamine + ATP + H2O = 2-formamido-N(1)-(5-O-phospho-beta-D-ribosyl)acetamidine + L-glutamate + ADP + phosphate + H(+) [RHEA:17129]
  L-glutamine + H2O = L-glutamate + NH4(+) [RHEA:15889]
  Location: Cytoplasm
  Evidence for the pathway: by sequence model
Step 2 of 2: Phosphoribosylformylglycinamidine cyclo-ligase, gene purM (EF_1780), UniProt Q833Z1, EC 6.3.3.1
  2-formamido-N(1)-(5-O-phospho-beta-D-ribosyl)acetamidine + ATP = 5-amino-1-(5-phospho-beta-D-ribosyl)imidazole + ADP + phosphate + H(+) [RHEA:23032]
  Location: Cytoplasm
  Evidence for the pathway: by sequence model

Sub-pathway: 5-amino-1-(5-phospho-D-ribosyl)imidazole-4-carboxamide from 5-amino-1-(5-phospho-D-ribosyl)imidazole-4-carboxylate
Step 1 of 2: Phosphoribosylaminoimidazole-succinocarboxamide synthase, gene purC (EF_1785), UniProt Q833Y6, EC 6.3.2.6
  5-amino-1-(5-phospho-D-ribosyl)imidazole-4-carboxylate + L-aspartate + ATP = (2S)-2-[5-amino-1-(5-phospho-beta-D-ribosyl)imidazole-4-carboxamido]succinate + ADP + phosphate + 2 H(+) [RHEA:22628]
  Evidence for the pathway: by sequence model

Sub-pathway: 5-formamido-1-(5-phospho-D-ribosyl)imidazole-4-carboxamide from 5-amino-1-(5-phospho-D-ribosyl)imidazole-4-carboxamide (10-formyl THF route)
Step 1 of 1: Bifunctional purine biosynthesis protein PurH, gene purH (EF_1778), UniProt Q833Z3, EC 2.1.2.3, 3.5.4.10
  (6R)-10-formyltetrahydrofolate + 5-amino-1-(5-phospho-beta-D-ribosyl)imidazole-4-carboxamide = 5-formamido-1-(5-phospho-D-ribosyl)imidazole-4-carboxamide + (6S)-5,6,7,8-tetrahydrofolate [RHEA:22192]
  IMP + H2O = 5-formamido-1-(5-phospho-D-ribosyl)imidazole-4-carboxamide [RHEA:18445]
  Evidence for the pathway: by sequence model

Sub-pathway: IMP from 5-formamido-1-(5-phospho-D-ribosyl)imidazole-4-carboxamide
Step 1 of 1: Bifunctional purine biosynthesis protein PurH, gene purH (EF_1778), UniProt Q833Z3, EC 2.1.2.3, 3.5.4.10
  (6R)-10-formyltetrahydrofolate + 5-amino-1-(5-phospho-beta-D-ribosyl)imidazole-4-carboxamide = 5-formamido-1-(5-phospho-D-ribosyl)imidazole-4-carboxamide + (6S)-5,6,7,8-tetrahydrofolate [RHEA:22192]
  IMP + H2O = 5-formamido-1-(5-phospho-D-ribosyl)imidazole-4-carboxamide [RHEA:18445]
  Evidence for the pathway: by sequence model
